Organism: Clostridium novyi NT
Source: RegPrecise 3
Regulator type: RNA regulatory element
Size: 1 genes in 1 operons
Method: comparative genomics reconstruction; positions are relative to the first gene's start codon

Regulated operons:
Operon tyrS
  Element: GAAAGATTTTGATGG... at -279 (score 116.2)
  tyrS (NT01CX_1364): Tyrosyl-tRNA synthetase (EC 6.1.1.1) ## cluster 1

Regulon: T-box(Tyr) regulon
Biological process: Amino acid metabolism
Effector: Tyr-tRNA
Regulator family: RF00230
Regulog: T-box(Tyr) - Clostridiaceae
